Organism: Pseudoalteromonas translucida (strain TAC 125)

Sub-pathway: D-glyceraldehyde 3-phosphate and acetaldehyde from 2-deoxy-alpha-D-ribose 1-phosphate
Step 1 of 2: Phosphopentomutase, gene deoB (PSHAb0081), UniProt Q3ICU9, EC 5.4.2.7
  2-deoxy-alpha-D-ribose 1-phosphate = 2-deoxy-D-ribose 5-phosphate [RHEA:27658]
  alpha-D-ribose 1-phosphate = D-ribose 5-phosphate [RHEA:18793]
  Cofactors: Mn(2+)
  Location: Cytoplasm
  Evidence for the pathway: by sequence model

Pathway: 2-deoxy-D-ribose 1-phosphate degradation (carbohydrate degradation) in Pseudoalteromonas translucida (strain TAC 125).
